# 1,7-Dimethylxanthine <=> 1-Methylxanthine
KEGG reaction R07943

Equation
1,7-Dimethylxanthine <=> 1-Methylxanthine

Compounds
1,7-Dimethylxanthine (C13747, C7H8N4O2)
1-Methylxanthine (C16358, C6H6N4O2)

Substrate-product pairs
1,7-Dimethylxanthine / 1-Methylxanthine (RC01827)

Pathways
Caffeine metabolism (map00232)
Metabolic pathways (map01100)

Enzymes
unspecific monooxygenase (EC 1.14.14.1)

Orthologs
cytochrome P450 family 1 subfamily A2 (CYP1A2, K07409): human CYP1A2

Comment
CYP1A2
